KIAA1143
Organism: Homo sapiens
Identifier: Q96AT1
Protein name: Uncharacterized protein KIAA1143

Regulation collected from pathway and interaction resources:
1. Binding partners, no direction known: CEP76 [HuRI, IntAct; PMID 21516116, 25416956, 32296183]

Intercellular roles and location: intracellular